red dye CMXRos
Mus musculus, Comparative Toxicogenomics Database, MeSH C107472

Effects on cell and tissue processes:
- [Isoniazid results in decreased mitochondrion organization] which results in decreased abundance of red dye CMXRos, in Oocytes, Mitochondria (PMID 33771660)
